20S-hydroxycholecalciferol + 2 reduced [adrenodoxin] + O2 + 2 H(+) = 20S,24R-dihydroxycholecalciferol + 2 oxidized [adrenodoxin] + H2O
Rhea reaction RHEA:49204

Left side:
- 20S-hydroxycholecalciferol [(20S)-hydroxyvitamin D3]: CHEBI:90983; formula C27H44O2, charge 0; SMILES C=C1CC[C@H](O)C/C1=C/C=C1\CCC[C@@]2(C)[C@H]1CC[C@@H]2[C@@](C)(O)CCCC(C)C
- O2 [dioxygen]: CHEBI:15379; formula O2, charge 0; SMILES O=O
- 2 x reduced [adrenodoxin]: GENERIC:9998; reactive part [2Fe-2S](1+) (CHEBI:33738)
- 2 x H(+) [hydron]: CHEBI:15378; formula H, charge 1; SMILES [H+]
Right side:
- 20S,24R-dihydroxycholecalciferol [(20S,24R)-dihydroxyvitamin D3]: CHEBI:90985; formula C27H44O3, charge 0; SMILES C=C1CC[C@H](O)C/C1=C/C=C1\CCC[C@@]2(C)[C@H]1CC[C@@H]2[C@@](C)(O)CC[C@@H](O)C(C)C
- H2O [water]: CHEBI:15377; formula H2O, charge 0; SMILES O
- 2 x oxidized [adrenodoxin]: GENERIC:9999; reactive part [2Fe-2S](2+) (CHEBI:33737)
Reaction SMILES (left to right): [H][C@]1([C@@](C)(O)CCCC(C)C)CC[C@@]2([H])/C(=C/C=C3/C[C@@H](O)CCC3=C)CCC[C@]12C.S1[Fe]S[Fe+]1.S1[Fe]S[Fe+]1.O=O.[H+].[H+]>>[H][C@]1([C@@](C)(O)CC[C@@H](O)C(C)C)CC[C@@]2([H])/C(=C/C=C3/C[C@@H](O)CCC3=C)CCC[C@]12C.S1[Fe+]S[Fe+]1.S1[Fe+]S[Fe+]1.[H]O[H]
Status: approved, chemically balanced.

Enzymes curated in Swiss-Prot (3 proteins, 3 organisms):
- Homo sapiens (Human): CYP24A1, 1,25-dihydroxyvitamin D(3) 24-hydroxylase, mitochondrial (Q07973; physiological direction left-to-right; experimental; PMID:25727742)
- Rattus norvegicus (Rat): Cyp24a1, 1,25-dihydroxyvitamin D(3) 24-hydroxylase, mitochondrial (Q09128; physiological direction left-to-right; experimental; PMID:25727742)
- Mus musculus (Mouse): Cyp24a1, 1,25-dihydroxyvitamin D(3) 24-hydroxylase, mitochondrial (Q64441; physiological direction left-to-right; by similarity)

Literature: PMID:25727742, PMID:26367019
